OptFlux repository model iAC560: *Lysine Biosynthesis
Organism: Leishmania major strain Friedlin
1 reaction and 2 genes.

1. Lysyl-tRNA synthetase, EC 6.1.1.6
   ATP + L Lysine + tRNA Lys HOX => AMP + L Lysine tRNA Lys + Diphosphate  (cytosol)
   Genes: LmjF30.0130 or LmjF15.0230

Genes: LmjF30.0130, LmjF15.0230